Target: CCL21
Organism: Homo sapiens
Identifier: O00585
Protein name: C-C motif chemokine 21

Regulation collected from pathway and interaction resources:
- Signalling regulators without a cited paper, each activates CCL21: GAST [Wang]
- RELB (Transcription factor RelB) induces transcription of CCL21 [CytReg, KEGG, TRRUST, DoRothEA confidence A; PMID 15470505, 20953353]
- NFKB2 (Nuclear factor NF-kappa-B p100 subunit) induces transcription of CCL21 [KEGG, TRRUST, DoRothEA confidence A; PMID 20953353]
- Binding partners, no direction known: CTSD [HPRD, InnateDB; PMID 12651610]; IGFBP7 [HPRD, SPIKE; PMID 12847218, 16713569]; UBQLN4 [HPRD, SPIKE; PMID 16713569]

Intercellular roles and location: extracellular, intracellular, ligand, secreted